17-phenyltrinorprostaglandin E2
Mus musculus, Comparative Toxicogenomics Database, MeSH C092396

Interactions in context:
- 17-phenyltrinorprostaglandin E2 binds to and results in increased activity of PTGER1 protein (PMID 11809688)
- 17-phenyltrinorprostaglandin E2 inhibits the reaction [PTGER1 protein results in increased abundance of Calcium] (PMID 11809688)
